indol-3-ylmethylisothiocyanate (cpd26651) in ModelSEED biochemistry

formula C10H8N2S, charge 0, mass 188.0; SMILES S=C=NCc1c[nH]c2ccccc12; InChIKey IUGVJHWSHLFGAU-UHFFFAOYSA-N

Synonyms: indolylmethylisothiocyanate

MetaCyc CPDQT-429

Formed in:
- Thiocyanate + ascorbigen => L-Ascorbate + indol-3-ylmethylisothiocyanate (rxn22530)
- indol-3-ylacetothiohydroxamate-O-sulfonate => Sulfate + indol-3-ylmethylisothiocyanate (rxn27074)
- H+ + Thiocyanate + indole-3-carbinol => H2O + indol-3-ylmethylisothiocyanate (rxn27076)
Consumed in:
- GSH + indol-3-ylmethylisothiocyanate <=> H+ + indol-3-ylmethylisothiocyanate-glutathione (rxn27087)
- indol-3-ylmethylisothiocyanate => 2 H+ + isothiocyanate + indole-3-carbinonium ion (rxn46131)